Possible Homo sapiens genes, matched automatically to the figure's text: TNF, TNFRSF1A, TNFRSF1B, BAD, MAPK10, MAPK13, FADD, MAPK11, MAPK8, MAPK12, MAPK9, MAPK14

Caption: Model for signaling events involved in PKCϵ-mediated survival in LNCaP cells. PKCϵ is implicated both in the modulation of the extrinsic and intrinsic apoptotic cascades in LNCaP prostate cancer cells. PKCδ and PKCϵ have opposite effects on TNFα release and the subsequent activation of TNFα receptor signaling. Additionally, PKCϵ operates downstream of this death receptor by regulating JNK activation. PKCϵ also modulates the apoptotic intrinsic cascade through phosphorylation (and inactivation) of proapoptotic Bad.
Paper: Regulation of Prostate Cancer Cell Survival by Protein Kinase Cϵ Involves Bad Phosphorylation and Modulation of the TNFα/JNK Pathway. John Meshki, et al. J Biol Chem. 2010 Aug 20;285(34):26033-26040. PMC2924002, FIGURE 8
Pathway figure: Signaling events involved in PKCE-mediated survival in LNCaP cells
